Curated chemical-gene interactions, Comparative Toxicogenomics Database
Organism: Sus scrofa

Effects on cell and tissue processes:
- the compound results in increased histamine secretion mediated by immunoglobulin, in Stomach (PMID 9018759)

Compound: Pentagastrin (MeSH D010418)
